An enzyme

Reaction:
  ATP + [SAMP]-Gly-Gly + [this enzyme]-L-cysteine = S-[[SAMP]-Gly-Gly]-[[this enzyme]-L-cysteine] + AMP + diphosphate (overall reaction)
  (1a) ATP + [SAMP]-Gly-Gly = diphosphate + [SAMP]-Gly-Gly-AMP
  (1b) [SAMP]-Gly-Gly-AMP + [this enzyme]-L-cysteine = S-[[SAMP]-Gly-Gly]-[[this enzyme]-L-cysteine] + AMP

Substrates:
  ATP; [SAMP]-Gly-Gly; [this enzyme]-L-cysteine; [SAMP]-Gly-Gly-AMP

Products:
  S-[[SAMP]-Gly-Gly]-[[this enzyme]-L-cysteine]; AMP; diphosphate; [SAMP]-Gly-Gly-AMP

The enzyme described above: E1 SAMP-activating enzyme
EC 6.2.1.55
Class: Ligases > Forming carbon-sulfur bonds > Acid-thiol ligases
Systematic name: [SAMP]:[E1 SAMP-activating enzyme] ligase (AMP-forming)
Also called: UbaA; SAMP-activating enzyme E1

Comment:
  Contains Zn2+. The enzyme catalyses the activation of SAMPs (Small Archaeal Modifier Proteins), which are ubiquitin-like proteins found only in the Archaea. SAMPs are involved in protein degradation, and also act as sulfur carriers involved in thiolation of tRNA and other metabolites such as molybdopterin. The enzyme catalyses the ATP-dependent formation of a SAMP adenylate intermediate in which the C-terminal glycine of SAMP is bound to AMP via an acyl-phosphate linkage (reaction 1). This intermediate can accept a sulfur atom to form a thiocarboxylate moiety in a mechanism that is not yet understood. Alternatively, the E1 enzyme can transfer SAMP from its activated form to an internal cysteine residue, releasing AMP (reaction 2). In this case SAMP is subsequently transferred to a lysine residue in a target protein in a process termed SAMPylation. Auto-SAMPylation (attachment of SAMP to lysine residues within the E1 enzyme) has been observed. cf. EC 2.7.7.100, SAMP-activating enzyme.

History:
  EC 6.2.1.55 created 2018

References:
  Miranda HV et al. E1- and ubiquitin-like proteins provide a direct link between protein conjugation and sulfur transfer in archaea. Proc Natl Acad Sci U S A 108:4417-22 (2011) PMID:21368171
  Maupin-Furlow JA. Ubiquitin-like proteins and their roles in archaea. Trends Microbiol 21:31-8 (2013) PMID:23140889
  Miranda HV et al. Archaeal ubiquitin-like SAMP3 is isopeptide-linked to proteins via a UbaA-dependent mechanism. Mol Cell Proteomics 13:220-39 (2014) PMID:24097257
  Hepowit NL et al. Mechanistic insight into protein modification and sulfur mobilization activities  of noncanonical E1 and associated ubiquitin-like proteins of Archaea. FEBS J 283:3567-3586 (2016) PMID:27459543
